Protein: DAPK1 (death associated protein kinase 1)
Organism: Homo sapiens
Source: PhosphoSitePlus regulatory sites
Protein type: Apoptosis; Autophagy; EC 2.7.11.1; KINASE; Kinase, protein; Protein kinase, CAMK; Protein kinase, Ser/Thr (non-receptor)
UniProt: P53355

Modified sites with a known effect (5):
- S289 phosphorylation: QALSRKAsAVNMEKF | function: activity, inhibited; enzymatic activity, induced | process: apoptosis, altered; signaling pathway regulation | note: Phosphorylation of site suppresses apoptotic activity of DAPK; MAPK-DAPK1 signaling pathway | PMID 16213824; 31116076
- S308 phosphorylation: ARKKWKQsVRLISLC | function: protein degradation; molecular association, regulation; enzymatic activity, inhibited; phosphorylation | process: apoptosis, altered; cytoskeletal reorganization; cell adhesion, altered; cell growth, altered | protein binding: CHIP (disrupted); NMDAR2B (disrupted); MIB1 (disrupted); CAMK2A (induced); Calmodulin (disrupted) | note: inhibits phosphorylation of TPM3 | PMID 11579085; 17324930; 20220139; 28614711; 32977471
- Y490 phosphorylation: HCAAWHGyYSVAKAL | domain Ank_2 | function: enzymatic activity, inhibited; protein conformation | process: carcinogenesis, induced; cell motility, induced; cell adhesion, induced; apoptosis, inhibited | PMID 17803936
- Y491 phosphorylation: CAAWHGYySVAKALC | domain Ank_2 | function: enzymatic activity, inhibited; protein conformation | process: carcinogenesis, induced; cell motility, induced; cell adhesion, induced; apoptosis, inhibited | PMID 17803936
- S734 phosphorylation: NSSRFPPsPLASKPT | function: enzymatic activity, induced | process: apoptosis, altered; apoptosis, induced; cell adhesion, inhibited | note: anoikis function of DAPK | PMID 15616583; 26769850
